Transcription factor: ATF1 (activating transcription factor 1)
Species: Homo sapiens
Database: HTRIdb
Content: experimentally verified transcription factor binding to human genes, grouped by technique and paper

Dnase I Footprinting, PMID 7779811 (1):
H4C14

Electrophoretic Mobility Shift Assay, PMID 10542244 (1):
BCL2

Electrophoretic Mobility Shift Assay, PMID 11776974 (1):
TGFB2

Electrophoretic Mobility Shift Assay, PMID 15229398 (1):
UGT8
